Kinetic measurements of one enzymatic reaction
Homo sapiens: keratan sulfotransferase (EC 2.8.2.21), CHST1 (O43916). Source: Sulfation of sialyl N-acetyllactosamine oligosaccharides and fetuin oligosaccharides by keratan sulfate Gal-6-sulfotransferase (PMID 10642612).
  - forward direction; tissue fetal brain; rate law Michaelis-Menten; recombinant; pH 6.4, 37 °C; Vmax 1.017e-10 mol s^-1 g^-1, concentration(3'-Phosphoadenylyl sulfate) 1e-06 M, Km(Keratan sulfate) 0.00038 M, concentration(Keratan sulfate) 0 to 0.0005 M
  - forward direction; tissue fetal brain; rate law Michaelis-Menten; recombinant; pH 6.4, 37 °C; concentration(Keratan sulfate) 0.0005 M, Km(3'-Phosphoadenylyl sulfate) 5.8e-07 M, concentration(3'-Phosphoadenylyl sulfate) 5e-07 to 3.5e-06 M
Homo sapiens: keratan sulfotransferase (EC 2.8.2.21), CHST1 (O43916). Source: Characterization and mutagenesis of Gal/GlcNAc-6-O-sulfotransferases (PMID 12501187).
  - forward direction; activated by Mg2+, ATP; rate law Michaelis-Menten; recombinant; pH 7.5, 22 °C; concentration(Keratan sulfate) 0.01 mg/ml, kcat 0.01833 ± 0.0007667 s^-1, concentration(ATP) 0.0001 M, concentration(unknown compound) 0.005 to 0.015 mg/ml, concentration(3'-Phosphoadenylyl sulfate) 2.5e-07 to 5e-06 M, concentration(Mg2+) 0.005 M, kcat/Km(3'-Phosphoadenylyl sulfate) 4.667e+04 ± 7167 M^-1 s^-1, Km(3'-Phosphoadenylyl sulfate) 4e-07 ± 6.1e-08 M

Reaction: Keratan sulfate + 3'-Phosphoadenylyl sulfate <-> Adenosine 3',5'-bisphosphate + Keratan sulfate (SABIO-RK)